Pathway figure: SMKIs-induced cardiotoxicity
Paper: Cardiotoxicity of small-molecule kinase inhibitors in cancer therapy. Shuangli Zhu, et al. Exp Hematol Oncol. 2025;14(NA). PMC12063284, F3
Automatic matches of the figure's words to Homo sapiens gene names (unchecked): EGFR, SRC, ATF3, SLC7A11, STAT3

Caption: Mechanisms of SMKIs-induced cardiotoxicity. Osimertinib exhibits simultaneous inhibition of the hERG potassium channel, Nav1.5 sodium channel, and L-type Ca2+ channel, all of which are involved in myocardial cell conduction. This inhibition leads to the prolongation of both the PR interval and QT interval. Afatinib specifically targets the EGFR and HER2 receptors, resulting in the blockade of the PI3K/AKT pathway. This blockade subsequently leads to the accumulation of ROS and the initiation of cell apoptosis, resulting in mitochondrial damage, ultimately inducing heart failure. Moreover, lapatinib also induces oxidative stress in myocardial cells through the PI3K/AKT pathway, further contributing to cardiotoxicity. Lastly, TKIs such as sorafenib or sunitinib selectively target the VEGFR and PDGFR receptors. Hypertension is a prevalent cardiotoxicity associated with VEGFR inhibitors, primarily attributed to the inhibition of downstream signaling pathways, such as ERK/AKT, after VEGF inhibition. This inhibition results in a reduction in the production of NOS and NO by endothelial cells, leading to vasoconstriction and the eventual development of hypertension. Furthermore, elevated blood pressure imposes an increased afterload on the heart, exacerbating cardiotoxicity. Additionally, following sorafenib treatment, there is an observed elevation in ATF3 expression within myocardial cells, which inhibits the expression of SLC7A11 and promotes ferroptosis of myocardial cells, resulting in cardiotoxicity. Imatinib induces cardiotoxicity by promoting endoplasmic reticulum (ER) stress and mitochondrial dysfunction, and ponatinib induces cardiomyocyte apoptosis by inhibiting the AKT/ERK signaling pathway, leading to cardiotoxicity. EGFR: epidermal growth factor receptor; HER2: human epidermal growth factor receptor 2; ROS: reactive oxygen species; TKIs: tyrosine kinase inhibitors; PDGFR: platelet-derived growth factor receptor; NOS: nitric oxide synthase; NO: nitric oxide; ER: endoplasmic reticulum
